Organism: Homo sapiens

Regulation collected from pathway and interaction resources:
- Signalling regulators without a cited paper, each activates [this gene product]: NR5A2 [Wang]
- AR (Androgen receptor) regulates transcription of [this gene product] [HTRIdb; PMID 20610535]
- NFIC (Nuclear factor 1 C-type) induces transcription of [this gene product] [ExTRI, NTNU.Curated; PMID 11877413]
- NR5A2 (Nuclear receptor subfamily 5 group A member 2) induces transcription of [this gene product] [ExTRI, HTRI, HTRIdb, NTNU.Curated, DoRothEA confidence D; PMID 12853459]
- PTF1A (Pancreas transcription factor 1 subunit alpha) induces transcription of [this gene product] [TRRUST, DoRothEA confidence D; PMID 11023822]
- STAT5A (Signal transducer and activator of transcription 5A) induces transcription of [this gene product] [RegNetwork, TRED, TRRUST, DoRothEA confidence A; PMID 9841868]
- STAT5B (Signal transducer and activator of transcription 5B) induces transcription of [this gene product] [RegNetwork, TRED, TRRUST, DoRothEA confidence A; PMID 9841868]
- Small molecules without a cited paper, each acts on [this gene product]: 457193 [CancerDrugsDB]

Intercellular roles and location: extracellular, intracellular, receptor, secreted, transmembrane

Target: CEL
Identifier: P19835
Protein name: Bile salt-activated lipase